PK 11195
Mus musculus, Comparative Toxicogenomics Database, MeSH C037850

Interactions in context:
- PK 11195 inhibits the reaction [Rotenone affects the localization of TRP53 protein] (PMID 23899557)
